T-box(Ala) regulon
Clostridium butyricum 5521, RegPrecise 3

Biological process: Amino acid metabolism
Effector: Ala-tRNA
Regulator family: RF00230
Regulog: T-box(Ala) - Clostridiaceae
Regulator type: RNA regulatory element
Size: 3 genes in 2 operons
Method: comparative genomics reconstruction; positions are relative to the first gene's start codon

Regulated operons:
Operon alaR-alaT
  Element: GTTAAAGATAGTGAT... at -418 (score 115.3)
  alaR (CBY_3896): Transcriptional regulator, AsnC family
  alaT (CBY_3895): aminotransferase, class I/II
Operon alaS
  Element: ATATTAAGCGATGAA... at -352 (score 107.6)
  alaS (CBY_2616): Alanyl-tRNA synthetase (EC 6.1.1.7)
